EC 2.7.1.23: NAD+ kinase (BRENDA) (part 4 of 6)
Reaction: ATP + NAD+ = ADP + NADP+

kcat:
- the molecular activity is 360 per min, the activity per active centre is less than 60 per min, pH 7.4, 30°C; Columba sp. [Apps 1975]
- 0.41 s-1 for NAD+ (mutant D45N, in the presence of 0.5 mM ATP); Listeria monocytogenes [Poncet-Montange 2007]
- 0.5 s-1 for NAD+ (mutant enzyme P57S/P117S, at pH 6.0 and 30°C); Corynebacterium glutamicum subsp. lactofermentum [Shi 2012a]
- 0.52 s-1 for ATP (wild type enzyme, at pH 7.5 and 30°C); Corynebacterium glutamicum [Shi 2012a]
- 0.54 s-1 for NAD+ (wild type enzyme, at pH 7.5 and 30°C); Corynebacterium glutamicum [Shi 2012a]
- 0.6 s-1 for ATP (mutant enzyme P57S/P117S, at pH 6.0 and 30°C); Corynebacterium glutamicum subsp. lactofermentum [Shi 2012a]
- 1.34 s-1 for NAD+ (mutant D45N, in the presence of 4 mM ATP); Listeria monocytogenes [Poncet-Montange 2007]
- 1.36 s-1 for ATP; Bacillus subtilis [Garavaglia 2003]
- 1.8 s-1 for polyphosphate(75) (in 100 mM HEPES, pH 7.3, containing 20 mM MgCl2, at 30°C); Corynebacterium glutamicum [Lindner 2010]
- 1.9 s-1 for NAD+ (in 100 mM Tris-HCl (pH 7.5), at 37°C); Entamoeba histolytica [Jeelani 2013]
- 1.9 s-1 for NADH (in 100 mM Tris-HCl (pH 7.5), at 37°C); Entamoeba histolytica [Jeelani 2013]
- 125 s-1 for NAD+ (pH 7.0, 37°C); Escherichia coli [Kawai 2001]
- 13.12 s-1 for NAD+ (wild-type, in the presence of 4 mM ATP); Listeria monocytogenes [Poncet-Montange 2007]
- 13.78 s-1 for ATP (wild-type); Listeria monocytogenes [Poncet-Montange 2007]
- 15.42 s-1 for NAD+ (mutant enzyme P57S/P117S, at pH 7.5 and 30°C); Corynebacterium glutamicum subsp. lactofermentum [Shi 2012a]
- 2.02 s-1 for ATP (with NAD+ as cosubstrate, in 100 mM Tris-HCl (pH 7.5), at 37°C); Entamoeba histolytica [Jeelani 2013]
- 2.03 s-1 for ATP (mutant D45N); Listeria monocytogenes [Poncet-Montange 2007]
- 2.3 s-1 for ADP (in 100 mM HEPES, pH 7.3, containing 20 mM MgCl2, at 30°C); Corynebacterium glutamicum [Lindner 2010]
- 2.54 s-1 for ATP (wild type enzyme, at pH 7.5 and 30°C); Corynebacterium glutamicum subsp. lactofermentum [Shi 2012a]
- 2.68 s-1 for ATP (with NADH as cosubstrate, in 100 mM Tris-HCl (pH 7.5), at 37°C); Entamoeba histolytica [Jeelani 2013]
- 2.95 s-1 for NAD+ (30°C, pH 8.0); Sphingomonas sp. [Ochiai 2004]
- 20.51 s-1 for ATP (mutant enzyme P57S/P117S, at pH 7.5 and 30°C); Corynebacterium glutamicum subsp. lactofermentum [Shi 2012a]
- 212 s-1 for fructose-1,6-bisphosphate; Methanocaldococcus jannaschii [Kawai 2008a]
- 212 s-1 for NADP+; Methanocaldococcus jannaschii [Kawai 2008a]
- 236 s-1 for NADPH; Methanocaldococcus jannaschii [Kawai 2008a]
- 27.1 s-1 for NAD+ (in the presence of ATP, in 100 mM HEPES, pH 7.3, containing 20 mM MgCl2, at 30°C); Corynebacterium glutamicum [Lindner 2010]
- 29.2 s-1 for ATP (in 100 mM HEPES, pH 7.3, containing 20 mM MgCl2, at 30°C); Corynebacterium glutamicum [Lindner 2010]
- 3 s-1 for Triphosphate (in 100 mM HEPES, pH 7.3, containing 20 mM MgCl2, at 30°C); Corynebacterium glutamicum [Lindner 2010]
- 3.4 s-1 for polyphosphate(45) (in 100 mM HEPES, pH 7.3, containing 20 mM MgCl2, at 30°C); Corynebacterium glutamicum [Lindner 2010]
- 3.4 s-1 for polyphosphate(65) (in 100 mM HEPES, pH 7.3, containing 20 mM MgCl2, at 30°C); Corynebacterium glutamicum [Lindner 2010]
- 3.62 s-1 for NAD+ (wild-type, in the presence of 0.5 mM ATP); Listeria monocytogenes [Poncet-Montange 2007]
- 3.8 s-1 for NAD+ (wild type enzyme, at pH 7.5 and 30°C); Corynebacterium glutamicum subsp. lactofermentum [Shi 2012a]
- 30.33 s-1 for ATP (30°C, pH 8.0); Sphingomonas sp. [Ochiai 2004]
- 399 s-1 for ATP (85°C, pH 8.5, 20 mM Mg2+); Methanocaldococcus jannaschii [Kawai 2005]
- 424 s-1 for NAD+ (85°C, pH 8.5, 20 mM Mg2+); Methanocaldococcus jannaschii [Kawai 2005]
- 5.46 s-1 for NAD+; Bacillus subtilis [Garavaglia 2003]
- 55 s-1 for ATP (pH 7.0, 37°C); Escherichia coli [Kawai 2001]
- 7.3 s-1 for polyphosphate(25) (in 100 mM HEPES, pH 7.3, containing 20 mM MgCl2, at 30°C); Corynebacterium glutamicum [Lindner 2010]
- 7.8 s-1 for NAD+ (in the presence of polyphosphate(20), in 100 mM HEPES, pH 7.3, containing 20 mM MgCl2, at 30°C); Corynebacterium glutamicum [Lindner 2010]
- 7.8 s-1 for polyphosphate(20) (in 100 mM HEPES, pH 7.3, containing 20 mM MgCl2, at 30°C); Corynebacterium glutamicum [Lindner 2010]
- 8.7 s-1 for Tetraphosphate (in 100 mM HEPES, pH 7.3, containing 20 mM MgCl2, at 30°C); Corynebacterium glutamicum [Lindner 2010]

kcat/KM:
- 0.19 mM-1 s-1 for polyphosphate(65) (in 100 mM HEPES, pH 7.3, containing 20 mM MgCl2, at 30°C); Corynebacterium glutamicum [Lindner 2010]
- 0.24 mM-1 s-1 for ATP (wild type enzyme, at pH 7.5 and 30°C); Corynebacterium glutamicum [Shi 2012a]
- 0.24 mM-1 s-1 for polyphosphate(45) (in 100 mM HEPES, pH 7.3, containing 20 mM MgCl2, at 30°C); Corynebacterium glutamicum [Lindner 2010]
- 0.36 mM-1 s-1 for NAD+ (mutant enzyme P57S/P117S, at pH 6.0 and 30°C); Corynebacterium glutamicum subsp. lactofermentum [Shi 2012a]
- 0.39 mM-1 s-1 for NAD+ (wild type enzyme, at pH 7.5 and 30°C); Corynebacterium glutamicum [Shi 2012a]
- 0.42 mM-1 s-1 for polyphosphate(25) (in 100 mM HEPES, pH 7.3, containing 20 mM MgCl2, at 30°C); Corynebacterium glutamicum [Lindner 2010]
- 0.5 mM-1 s-1 for ADP (in 100 mM HEPES, pH 7.3, containing 20 mM MgCl2, at 30°C); Corynebacterium glutamicum [Lindner 2010]
- 0.56 mM-1 s-1 for ATP (mutant enzyme P57S/P117S, at pH 6.0 and 30°C); Corynebacterium glutamicum subsp. lactofermentum [Shi 2012a]
- 0.58 mM-1 s-1 for polyphosphate(75) (in 100 mM HEPES, pH 7.3, containing 20 mM MgCl2, at 30°C); Corynebacterium glutamicum [Lindner 2010]
- 0.94 mM-1 s-1 for NAD+ (wild type enzyme, at pH 7.5 and 30°C); Corynebacterium glutamicum subsp. lactofermentum [Shi 2012a]
- 1.16 mM-1 s-1 for ATP (with NAD+ as cosubstrate, in 100 mM Tris-HCl (pH 7.5), at 37°C); Entamoeba histolytica [Jeelani 2013]
- 1.2 mM-1 s-1 for NAD+ (in 100 mM Tris-HCl (pH 7.5), at 37°C); Entamoeba histolytica [Jeelani 2013]
- 1.2 mM-1 s-1 for Triphosphate (in 100 mM HEPES, pH 7.3, containing 20 mM MgCl2, at 30°C); Corynebacterium glutamicum [Lindner 2010]
- 1.3 mM-1 s-1 for ATP (wild type enzyme, at pH 7.5 and 30°C); Corynebacterium glutamicum subsp. lactofermentum [Shi 2012a]
- 1.3 mM-1 s-1 for polyphosphate(20) (in 100 mM HEPES, pH 7.3, containing 20 mM MgCl2, at 30°C); Corynebacterium glutamicum [Lindner 2010]
- 4.1 mM-1 s-1 for Tetraphosphate (in 100 mM HEPES, pH 7.3, containing 20 mM MgCl2, at 30°C); Corynebacterium glutamicum [Lindner 2010]
- 40.5 mM-1 s-1 for NAD+ (in the presence of ATP, in 100 mM HEPES, pH 7.3, containing 20 mM MgCl2, at 30°C); Corynebacterium glutamicum [Lindner 2010]
- 5.5 mM-1 s-1 for ATP (mutant enzyme P57S/P117S, at pH 7.5 and 30°C); Corynebacterium glutamicum subsp. lactofermentum [Shi 2012a]
- 56.48 mM-1 s-1 for NADH (in 100 mM Tris-HCl (pH 7.5), at 37°C); Entamoeba histolytica [Jeelani 2013]
- 59.6 mM-1 s-1 for ATP (in 100 mM HEPES, pH 7.3, containing 20 mM MgCl2, at 30°C); Corynebacterium glutamicum [Lindner 2010]
- 6.72 mM-1 s-1 for ATP (with NADH as cosubstrate, in 100 mM Tris-HCl (pH 7.5), at 37°C); Entamoeba histolytica [Jeelani 2013]
- 7.05 mM-1 s-1 for NAD+ (in the presence of polyphosphate(20), in 100 mM HEPES, pH 7.3, containing 20 mM MgCl2, at 30°C); Corynebacterium glutamicum [Lindner 2010]
- 7.32 mM-1 s-1 for NAD+ (mutant enzyme P57S/P117S, at pH 7.5 and 30°C); Corynebacterium glutamicum subsp. lactofermentum [Shi 2012a]

Specific activity:
- 0.093 µmol/min/mg; Strongylocentrotus purpuratus [Blomquist 1980]
- 0.222 µmol/min/mg; Strongylocentrotus purpuratus [Blomquist 1973]
- 0.233 µmol/min/mg; Azotobacter vinelandii [Chung 1967]
- 0.281 µmol/min/mg (30°C, pH 8.0); Sphingomonas sp. [Ochiai 2004]
- 0.5 µmol/min/mg (substrates ATP, NAD+, mutant G208A, 37°C, pH 8.0); Mycobacterium tuberculosis [Raffaelli 2004]
- 0.7 µmol/min/mg (substrates ATP, NAD+, mutant S199A, 37°C, pH 8.0); Mycobacterium tuberculosis [Raffaelli 2004]
- 0.8 µmol/min/mg; Columba sp. [Apps 1975]
- 0.94 µmol/min/mg; Bacillus licheniformis [Zerez 1986]
- 1.1 µmol/min/mg (substrates ATP, NAD+, mutant T195A, 37°C, pH 8.0); Mycobacterium tuberculosis [Raffaelli 2004]
- 1.2 µmol/min/mg (substrates ATP, NAD+, wild-type, 37°C, pH 8.0); Mycobacterium tuberculosis [Raffaelli 2004]
- 1.4 µmol/min/mg (pH 7.0, 37°C, substrate NAD+, cosubstrate poly(P)4, mutant G183R); Micrococcus flavus [Mori 2005b]
- 1.5 µmol/min/mg; Escherichia coli [Kawai 2001]
- 1.78 µmol/min/mg (pH 7.0, 37°C, substrate NAD+, cosubstrate ATP, mutant G183R); Micrococcus flavus [Mori 2005b]
- 11.1 µmol/min/mg (isoform NADK1, pH 7.9, 25°C); Arabidopsis thaliana [Turner 2004]
- 11.1 µmol/min/mg (pH 7.9, 25°C); Arabidopsis thaliana [Turner 2004]
- 12.45 µmol/min/mg (pH 7.0, 37°C, wild-type, substrate ATP); Escherichia coli [Mori 2005b]
- 12.86 µmol/min/mg (pH 7.0, 37°C, wild-type, substrate NAD+); Escherichia coli [Mori 2005b]
- 14.3 µmol/min/mg (isoform NADK2, pH 7.9, 25°C); Arabidopsis thaliana [Turner 2004]
- 14.3 µmol/min/mg (pH 7.9, 25°C); Arabidopsis thaliana [Turner 2004]
- 18.67 µmol/min/mg (pH 7.0, 37°C, substrate NAD+, cosubstrate ATP, wild-type); Micrococcus flavus [Mori 2005b]
- 2.2 µmol/min/mg (substrates polyphosphate, NAD+, mutant G208A, 37°C, pH 8.0); Mycobacterium tuberculosis [Raffaelli 2004]
- 2.33 µmol/min/mg (pH 7.0, 37°C, mutant R175G, substrate NAD+); Escherichia coli [Mori 2005b]
- 2.5 µmol/min/mg (substrates polyphosphate, NAD+, mutant S199A, 37°C, pH 8.0); Mycobacterium tuberculosis [Raffaelli 2004]
- 2.68 µmol/min/mg (pH 7.0, 37°C, mutant R175, substrate ATP); Escherichia coli [Mori 2005b]
- 213 µmol/min/mg; Arabidopsis thaliana [Turner 2004]
- 213 µmol/min/mg (calmodulin-depndent isoform, pH 7.9, 25°C); Arabidopsis thaliana [Turner 2004]
- 23.2 µmol/min/mg (ATP-dependent activity); Micrococcus flavus [Kawai 2003]
- 24.3 µmol/min/mg (polyphosphate-dependent activity); Micrococcus flavus [Kawai 2003]
- 3.2 µmol/min/mg; Saccharomyces cerevisiae [Tseng 1979]
- 3.5 µmol/min/mg (substrates polyphosphate, NAD+, mutant T195A, 37°C, pH 8.0); Mycobacterium tuberculosis [Raffaelli 2004]
- 3.8 µmol/min/mg (substrates polyphosphate, NAD+, wild-type, 37°C, pH 8.0); Mycobacterium tuberculosis [Raffaelli 2004]
- 3.84 µmol/min/mg (activated by Ca2+-calmodulin); Solanum pimpinellifolium [Delumeau 1998b]
- 6.7 µmol/min/mg; Homo sapiens [Lerner 2001]
- 8.63 µmol/min/mg (pH 7.0, 37°C, substrate NAD+, cosubstrate poly(P)4, wild-type); Micrococcus flavus [Mori 2005b]
- 99.4 µmol/min/mg; Methanocaldococcus jannaschii [Kawai 2005]

Function:
- drug target (nicotinamide adenine dinucleotide kinases are attractive for inhibitor development, since they catalyze the phosphorylation of NAD to NADP, which is an essential step of NADP metabolism); Homo sapiens, Listeria monocytogenes serotype 1/2a [Paoletti 2016]
- malfunction (sll1415-deficient mutant exhibits growth deficiency under photoheterotrophic conditions); Synechocystis sp. [Ishikawa 2019a]
- malfunction (slr0400-deficient mutant possesses a metabolic profile differed from that of wild-type. It shows metabolic changes in the levels of sugar phosphates (glucose-6-phosphate, ribulose-5-phosphate, 6-phosphogluconate, and fructose-6-phosphate), implying that the upper parts of the glycolytic pathway, the oxidative pentose phosphate pathway, and the Calvin cycle are affected by the disruption of slr0400); Synechocystis sp. [Ishikawa 2019a]
- malfunction (the mutant plant osnadk1 in which OsNADK1 is knocked out is a dwarf at the heading stage and has decreased NADP(H)/NAD(H), ascorbic acid (ASA)/dehydroascorbate (DHA) and reduced glutathione (GSH)/oxidized glutathione (GSSG) ratios, which leads to increased oxidation states in the rice cells and sensitivity to drought. Certain stress-related genes show differential expression patterns in osnadk1 under both normal growth and drought-stress conditions compared with wild-type. Compared with the wild-type plants, osnadk1 has a reduced height, smaller flag-leaf dimensions and lower chlorophyll contents at the early filling stage of plant growth); Oryza sativa Japonica Group [Wang 2020]
- malfunction (the reduction of the NADP(H) level in the sll1415 mutant leads to a significant accumulation of glucose-6-phosphate and a loss of photoheterotrophic growth); Synechocystis sp. [Gao 2012]
- malfunction (when cultured under photoheterotrophic growth conditions the sll1415-deficient cells show a growth defect); Synechocystis sp. [Ishikawa 2019b]
- malfunction (when cultured under photoheterotrophic growth conditions the slr0400-deficient cells show no growth defect); Synechocystis sp. [Ishikawa 2019b]
- metabolism (NAD kinase is the key enzyme for the de novo biosynthesis of NADP+ and NADPH); Corynebacterium glutamicum, Corynebacterium glutamicum subsp. lactofermentum [Shi 2012a]
- metabolism (sll1415 has a significant function in the oxidative pentose phosphate pathway for catabolism of glucose under photoheterotrophic conditions); Synechocystis sp. [Ishikawa 2019b]
- physiological function (OsNADK1-mediated intracellular redox balance is involved in the tolerance of rice plants to drought); Oryza sativa Japonica Group [Wang 2020]
- physiological function (chloroplast NAD kinase 2 has an important role in chlorophyll biosynthesis and protects chloroplasts from oxidative stress); Arabidopsis thaliana [Kawai 2008a]
- physiological function (enzyme overexpression represses the production of intracellular reactive oxygen specie upon H2O2 exposure by 40%); Entamoeba histolytica [Jeelani 2013]
- physiological function (the NAD kinase gene sll1415 inhibits the transcription of genes involved in redox homeostasis and exerts stronger effects on methyl viologen tolerance than NAD kinase gene slr0040); Synechocystis sp. [Gao 2012]
- physiological function (the enzyme is involved in the formation of NADP(H). It is a key molecule in the maintaining of redox status and biofilm formation); Staphylococcus aureus [Prasad 2017]
- physiological function (the enzyme is required for the de novo synthesis of NADP+ from NAD+. In neutrophils, the enzyme plays an essential role by providing sufficient levels of NADPH to support a robust oxidative burst); Homo sapiens [Rabani 2020]
- physiological function (the enzyme regulates the intracellular balance of NAD(H) and NADP(H)); Methanocaldococcus jannaschii [Kawai 2008b]
- physiological function (the enzyme regulates the size of the NADPH pool and insulin secretion in pancreatic beta-cells. Enzyme overexpression also protects beta-cells against oxidative damage by the redox cycling agent menadione and reverses menadione-mediated inhibition of glucose-stimulated insulin secretion); Mus musculus, Rattus norvegicus [Gray 2012]

Expression:
- down-regulated (low downregulation by heat stress); Glycine max [Li 2018]
- down-regulated (moderate downregulation by cold stress); Arabidopsis thaliana [Li 2018]
- down-regulated (moderate downregulation by drought stress and heat stress); Solanum lycopersicum [Li 2018]
- down-regulated (moderate downregulation by heat stress); Glycine max [Li 2018]
- up-regulated (expression can be stimulated by a number of environmental stress treatments); Oryza sativa Japonica Group [Wang 2020]
- up-regulated (high upregulation by drought strss and salt stress, low upregulatation by heat stress and cold stress); Arabidopsis thaliana [Li 2018]
- up-regulated (low upregulation by drought stress); Glycine max [Li 2018]
- up-regulated (low upregulation by salt stress, moderate upregulatation by heat stress); Arabidopsis thaliana [Li 2018]
- up-regulated (moderate upregulation by drought stress); Glycine max [Li 2018]
- up-regulated (moderate upregulation by drought stress and low upregulation by heat stress); Glycine max [Li 2018]
- up-regulated (moderate upregulation by salt stress); Solanum lycopersicum [Li 2018]

Localisation:
- chloroplast; Arabidopsis thaliana [Chai 2005, Kawai 2008a, Takahashi 2009, Li 2018]
- chloroplast (isoform NADK2); Arabidopsis thaliana [Kawai 2008a]
- chloroplast (putative); Arabidopsis thaliana [Turner 2004]
- cytoplasm; Columba sp., Saccharomyces cerevisiae, Homo sapiens, Staphylococcus aureus [McGuiness 1985, Bieganowski 2006, Kawai 2008a, Pollak 2007, Prasad 2017]
- cytoplasm (the enzyme from skeletal muscle is susceptible to seasonal alterations: in autumn and winter, NADP+ synthesis proceeds maximally in the cytoplasm, in spring, higher activity is found in the mitochondrial fraction); Oryctolagus cuniculus [McGuiness 1985]
- cytosol; Saccharomyces cerevisiae, Homo sapiens, Oryza sativa Japonica Group, Arabidopsis thaliana, Glycine max, Strongylocentrotus purpuratus [Bieganowski 2006, Bonnac 2007, Kawai 2008a, Wang 2020, Li 2018, Hoxhaj 2019]
- cytosol (isoform NADK1); Arabidopsis thaliana [Waller 2010]
- cytosol (putative); Arabidopsis thaliana [Turner 2004]
- membrane (five forms of NAD+ kianse: 1. a solvent Ca2+ sensitive form, 2. and 3. two Ca2+-calmodulin independent forms, one solvent and one membranal, 4. and 5. two Ca2+-calmodulin dependent forms, one solvent and one membranal. In dry seeds the membranal-Ca2+-calmodulin-dependent form represents 100% of the total pelletable activity); Phaseolus vulgaris, Phaseolus acutifolius [Stephan 2000b]
- membrane (the Ca2+-calmodulin-dependent NAD+ kinase isoforms, amongst which is the isoform bound to mitochondrial membranes play an important role at the end of sensu stricto germination and during the following growth of Avena sativa); Avena sativa [Gallais 2000]
- mitochondrion; Saccharomyces cerevisiae, Homo sapiens [Kawai 2008a, Ohashi 2012, Li 2018]
- mitochondrion (the Ca2+-calmodulin-dependent NAD+ kinase isoforms, amongst which is the isoform bound to mitochondrial membranes play an important role at the end of sensu stricto germination and during the following growth of Avena sativa); Avena sativa [Gallais 2000]
- mitochondrion (the enzyme from skeletal muscle is susceptible to seasonal alterations: in autumn and winter, NADP+ synthesis proceeds maximally in the cytoplasm, in spring, higher activity is found in the mitochondrial fraction); Oryctolagus cuniculus [McGuiness 1985]
- plastid stroma (isoform NADK2); Arabidopsis thaliana [Waller 2010]
- soluble; Oryctolagus cuniculus, Spinacia oleracea [McGuiness 1985]
- soluble (five forms of NAD+ kinase: 1. a solvent Ca2+ sensitive form, 2. and 3. two Ca2+-calmodulin independent forms, one solvent and one membranal, 4. and 5. two Ca2+-calmodulin dependent forms, one solvent and one membranal. In dry seeds the membranal-Ca2+-calmodulin-dependent form represents 100% of the total pelletable activity); Phaseolus vulgaris, Phaseolus acutifolius [Stephan 2000b]
- soluble (isoenzyme 1 and 2); Euglena gracilis [Stephan 2000a]

Source tissue:
- OsNADK1 functions in the whole plant and in all developmental stages; Oryza sativa Japonica Group [Wang 2020]
- both isoforms NADK1 and NADK2 are present in all tissues examined and throughout development; Arabidopsis thaliana [Turner 2004]
- brain; Rattus norvegicus, Homo sapiens [McGuiness 1985, Ohashi 2012]
- callus (maximal activity is observed on day 5 in light-exposed calli or day 14 in day-exposed ones. After 5 d of salt exposure, NAD kinase activity is markedly lower than in control, but NAD kinase of dark-exposed and NaCl-exposed calli is 10times more active than that of both light-exposed and NaCl-exposed calli); Glycine max [Guerrier 1997]
- cell culture (grown heterotrophically in darkness at pH 3.5 in the presence of lactate as sole carbon source. Treatment with AlCl3 slows down the culture growth and suppresses the peak of NAD+ kinase activity, which characterizes the beginning of the exponential phase of growth of the control cultures, possible explanations); Euglena gracilis [Delumeau 1998a]
- cell culture (two peaks of calmodulin-dependent NAD+ kinase activity occur at times when the cells are not actively dividing: the first one, a few hours after medium inoculation and the second one, at the end of the exponential growth phase); Solanum pimpinellifolium [Delumeau 1998b]
- cell suspension culture (initiated from white and friable root calli); Solanum pimpinellifolium [Delumeau 1998b]
- colon; Homo sapiens [Ohashi 2012]
- egg; Strongylocentrotus purpuratus [Blomquist 1980, Blomquist 1973]
- embryo; Avena sativa [Gallais 2000]
- embryo (fibroblast); Columba sp. [McGuiness 1985]
- embryonic axis; Phaseolus vulgaris, Phaseolus acutifolius [Stephan 2000b]
- erythrocyte; Homo sapiens [McGuiness 1985]
- fibroblast; Homo sapiens [Lerner 2001, McGuiness 1985]
- fibroblast (from embryo); Columba sp. [McGuiness 1985]
- flower (low expression); Arabidopsis thaliana, Glycine max [Li 2018]
- flower (moderate expression); Arabidopsis thaliana, Solanum lycopersicum, Glycine max [Li 2018]
- heart; Columba sp., Columba livia [Bulygina 1982, McGuiness 1985, Kawai 2008a]
- heart (highest expression); Homo sapiens [Ohashi 2012]
- HEK-293 cell; Homo sapiens [Pollak 2007, Hoxhaj 2019]
- HEK-293A cell; Homo sapiens [Ohashi 2012]
- HeLa cell; Homo sapiens [Pollak 2007]
- inflorescence (low expression); Arabidopsis thaliana, Glycine max [Li 2018]
- inflorescence (moderate expression); Arabidopsis thaliana, Glycine max [Li 2018]
- INS-1 832/13 cell; Rattus norvegicus [Gray 2012]
- kidney; Oryctolagus cuniculus, Homo sapiens [McGuiness 1985, Ohashi 2012]
- leaf; Pisum sativum, Spinacia oleracea, Nicotiana tabacum, Arabidopsis thaliana, Oryza sativa Japonica Group [Liao 1996, McGuiness 1985, Takahashi 2009, Wang 2020]
- leaf (high expression); Arabidopsis thaliana [Li 2018]
- leaf (highe transcript level was observed in the leaf blade and leaf sheath during the different developmental stages); Oryza sativa Japonica Group [Wang 2020]
- leaf (isoform NADK2); Arabidopsis thaliana [Waller 2010]
- leaf (low expression); Arabidopsis thaliana, Solanum lycopersicum, Glycine max [Li 2018]
- leaf (moderate expression); Glycine max [Li 2018]
- leaf sheath (highe transcript level was observed in the leaf blade and leaf sheath during the different developmental stages); Oryza sativa Japonica Group [Wang 2020]
- liver; Gallus gallus, Columba sp., Bos taurus, Rattus norvegicus, Oryctolagus cuniculus, Columba livia, Homo sapiens [Ji 1984, Apps 1975, Lerner 2001, McGuiness 1985, Kawai 2008a, Ohashi 2012]
- lung; Homo sapiens [Ohashi 2012]
- neutrophil; Homo sapiens [Williams 1985, Kawai 2008a, Rabani 2020]
- pancreatic beta cell; Mus musculus, Rattus norvegicus [Gray 2012]
- pancreatic islet; Mus musculus, Rattus norvegicus [Gray 2012]
- panicle; Oryza sativa Japonica Group [Wang 2020]
- placenta; Homo sapiens [Lerner 2001, McGuiness 1985, Ohashi 2012]
- polymorphonuclear leukocyte; Homo sapiens [McGuiness 1985]
- retina; Rattus norvegicus [McGuiness 1985]
- root; Oryza sativa Japonica Group [Wang 2020]
- root (high expression); Glycine max [Li 2018]
- root (isoform NADK1); Arabidopsis thaliana [Waller 2010]
- root (low expression); Glycine max [Li 2018]
- root (moderate expression); Arabidopsis thaliana, Solanum lycopersicum, Glycine max [Li 2018]
- seed; Phaseolus vulgaris, Phaseolus acutifolius [Morere-Le Paven 1998, Stephan 2000b]
- seed (culture of after-ripened and dormant seeds); Avena sativa [Gallais 2000]
- seed (low expression); Arabidopsis thaliana, Solanum lycopersicum, Glycine max [Li 2018]
- seed (moderate expression); Arabidopsis thaliana, Glycine max [Li 2018]
- seed culture of after-ripened and dormant seeds; Avena sativa [Gallais 2001]
- seedling; Pisum sativum [Lee 1997, Muto 1983, Mata 2003, Takahashi 2006]
- seedling (calmodulin-dependent isoform); Arabidopsis thaliana [Turner 2004]
- seedling (high expression); Glycine max [Li 2018]
- seedling (low expression); Arabidopsis thaliana, Solanum lycopersicum, Glycine max [Li 2018]
- seedling (moderate expression); Arabidopsis thaliana, Glycine max [Li 2018]
- skeletal muscle; Oryctolagus cuniculus [McGuiness 1985]
- skeletal muscle (lowest expression); Homo sapiens [Ohashi 2012]
- skeletal muscle (no expression of NAD kinase in skeletal muscle); Homo sapiens [Lerner 2001]
- small intestine; Homo sapiens [Ohashi 2012]
- small intestine (little expression); Homo sapiens [Lerner 2001]
- spleen; Homo sapiens [Ohashi 2012]
- stem (high expression); Arabidopsis thaliana [Li 2018]
- stem (low expression); Arabidopsis thaliana, Solanum lycopersicum [Li 2018]
- stomach; Homo sapiens [Ohashi 2012]
- testis; Homo sapiens [Ohashi 2012]
- thyroid gland; Rattus norvegicus [McGuiness 1985]
- whole plant; Arabidopsis thaliana [Turner 2004]

References:
[Chung 1967] Chung, A.E. Nicotinamide adenine dinucleotide kinase from Azotobacter vinelandii. I. Purification and properties of the enzyme (1967), J. Biol. Chem., 242, 1182-1186.
[Bulygina 1982] Bulygina, E.R.; Telepneva, V.I. Properties of pigeon heart nicotinamide adenine dinucleotide kinase (1982), Biochem. Int., 4, 135-141.
[Blomquist 1980] Blomquist, C.H. NAD+ kinase from sea urchin eggs (1980), Methods Enzymol., 66, 101-104.
[Blomquist 1973] Blomquist, C.H. Partial purification and characterization of nicotinamide adenine dinucleotide kinase from sea urchin eggs (1973), J. Biol. Chem., 248, 7044-7048.
[Ji 1984] Ji, X.; Li, H.; Yuan, Z.; Liu, S. Immobilization of NAD kinase (1984), Ann. N. Y. Acad. Sci., 434, 264-266.
[Apps 1975] Apps, D.K. Pigeon-liver NAD kinase. The structural and kinetic basis of regulation of NADPH (1975), Eur. J. Biochem., 55, 475-483.
[Zerez 1986] Zerez, C.R.; Moul, D.E.; Andreoli, A.J. NAD kinase from Bacillus licheniformis: inhibition by NADP and other properties (1986), Arch. Microbiol., 144, 313-316.
[Tseng 1979] Tseng, Y.M.; Harris, B.G.; Jacobson, M.K. Isolation and characterization of yeast nicotinamide adenine dinucleotide kinase (1979), Biochim. Biophys. Acta, 568, 205-214.
[Garavaglia 2003] Garavaglia, S.; Galizzi, A.; Rizzi, M. Allosteric regulation of Bacillus subtilis NAD kinase by quinolinic acid (2003), J. Bacteriol., 185, 4844-4850.
[Delumeau 1998a] Delumeau, O.; Pou, M.A.; Montrichard, F.; Laval-Martin, D.L. Effect of aluminum on the NAD+ kinase activity of Euglena gracilis grown heterotrophically (1998), Biol. Plant., 41, 415-425.
[Kawai 2001] Kawai, S.; Mori, S.; Mukai, T.; Hashimoto, W.; Murata, K. Molecular characterization of Escherichia coli NAD kinase (2001), Eur. J. Biochem., 268, 4359-4365.
[Liao 1996] Liao, B.; Gawienowski, M.C.; Zielinski, R.E. Differential stimulation of NAD kinase and binding of peptide substrates by wild-type and mutant plant calmodulin isoforms (1996), Arch. Biochem. Biophys., 327, 53-60.
[Kawai 2003] Kawai, S.; Mori, S.; Murata, K. Primary structure of inorganic polyphosphate/ATP-NAD kinase from Micrococcus flavus, and occurrence of substrate inorganic polyphosphate for the enzyme (2003), Biosci. Biotechnol. Biochem., 67, 1751-1760.
[Stephan 2000a] Stephan, C.; Renard, M.; Montrichard, F. Evidence for the existence of two soluble NAD(+) kinase isoenzymes in Euglena gracilis Z (2000), Int. J. Biochem. Cell Biol., 32, 855-863.
[Lerner 2001] Lerner, F.; Niere, M.; Ludwig, A.; Ziegler, M. Structural and functional characterization of human NAD kinase (2001), Biochem. Biophys. Res. Commun., 288, 69-74.
[Guerrier 1997] Guerrier, G.; Delumeau, O.; Renard, M.; Laval-Martin, D. Proline metabolism and NAD kinase activity in soybean calli during short- and long-term exposures to light and NaCl (1997), Biol. Plant., 40, 1-9.
[Morere-Le Paven 1998] Morere-Le Paven, M.C.; Montrichard, F.; Lucet, I.; Jalouzot, R.; Laval-Martin, D.L. NAD+ kinase activities in Euglena gracilis and Phaseolus vulgaris (1998), Biol. Plant., 40, 565-574.
[Lee 1997] Lee, S.H.; Seo, H.Y.; Kim, J.C.; Heo, W.D.; Chung, W.S.; Lee, K.J.; Kim, M.C.; Cheong, Y.H.; Choi, J.Y.; Lim, C.O.; Cho, M.J. Differential activation of NAD kinase by plant calmodulin isoforms. The critical role of domain I (1997), J. Biol. Chem., 272, 9252-9259.
[Stephan 2000b] Stephan, C.; Laval-Martin, D.L. Changes in NAD+ kinase activity during germination of Phaseolus vulgaris and P. acutifolius, and effects of drought stress (2000), J. Plant Physiol., 157, 65-73.
[Gallais 2000] Gallais, S.; De Crescenzo, M.A.P.; Laval-Martin, D.L. Changes in soluble and membrane-bound isoforms of calcium-calmodulin-dependent and -independent NAD+ kinase, during the culture of after-ripened and dormant seeds of Avena sativa (2000), Aust. J. Plant Physiol., 27, 649-658.
[Delumeau 1998b] Delumeau, O.; Montrichard, F.; Laval-Martin, D.L. NAD+ kinase activity, calmodulin levels during the growth of isolated cells from Lycopersicon pimpinellifolium and kinetic constants of the calmodulin-dependent NAD+ kinase (1998), Plant Sci., 138, 43-52.
[Muto 1983] Muto, S. Kinetic nature of calmodulin-dependent NAD kinase from pea seedlings (1983), Z. Pflanzenphysiol., 109, 385-393.
[Williams 1985] Williams, M.B.; Jones, H.P. Calmodulin-dependent NAD kinase of human neutrophils (1985), Arch. Biochem. Biophys., 237, 80-87.
[McGuiness 1985] McGuiness, E.T.; Butler, J.R. NAD+ kinase-a review (1985), Int. J. Biochem., 17, 1-11.
[Gallais 2001] Gallais, S.; de Crescenzo, M.A.; Laval-Martin, D.L. Characterization of soluble calcium calmodulin-dependent and -independent NAD+ kinases from Avena sativa seeds (2001), Aust. J. Plant Physiol., 28, 363-371.
[Turner 2004] Turner, W.L.; Waller, J.C.; Vanderbeld, B.; Snedden, W.A. Cloning and characterization of two NAD kinases from Arabidopsis. identification of a calmodulin binding isoform (2004), Plant Physiol., 135, 1243-1255.
[Raffaelli 2004] Raffaelli, N.; Finaurini, L.; Mazzola, F.; Pucci, L.; Sorci, L.; Amici, A.; Magni, G. Characterization of Mycobacterium tuberculosis NAD kinase: functional analysis of the full-length enzyme by site-directed mutagenesis (2004), Biochemistry, 43, 7610-7617.
[Mata 2003] Mata, R.; Gamboa, A.; Macias, M.; Santillan, S.; Ulloa, M.; Gonzalez Mdel, C. Effect of selected phytotoxins from Guanomyces polythrix on the calmodulin-dependent activity of the enzymes cAMP phosphodiesterase and NAD-kinase (2003), J. Agric. Food Chem., 51, 4559-4562.
[Mori 2005b] Mori, S.; Kawai, S.; Shi, F.; Mikami, B.; Murata, K. Molecular conversion of NAD Kinase to NADH kinase through single amino acid residue substitution (2005), J. Biol. Chem., 280, 24104-24112.
[Chai 2005] Chai, M.F.; Chen, Q.J.; An, R.; Chen, Y.M.; Chen, J.; Wang, X.C. NADK2, an Arabidopsis chloroplastic NAD kinase, plays a vital role in both chlorophyll synthesis and chloroplast protection (2005), Plant Mol. Biol., 59, 553-564.
[Ochiai 2004] Ochiai, A.; Mori, S.; Kawai, S.; Murata, K. Overexpression, purification, and characterization of ATP-NAD kinase of Sphingomonas sp. A1 (2004), Protein Expr. Purif., 36, 124-130.
[Bieganowski 2006] Bieganowski, P.; Seidle, H.F.; Wojcik, M.; Brenner, C. Synthetic lethal and biochemical analyses of NAD and NADH kinases in Saccharomyces cerevisiae establish separation of cellular functions (2006), J. Biol. Chem., 281, 22439-22445.
[Bonnac 2007] Bonnac, L.; Chen, L.; Pathak, R.; Gao, G.; Ming, Q.; Bennett, E.; Felczak, K.; Kullberg, M.; Patterson, S.E.; Mazzola, F.; Magni, G.; Pankiewicz, K.W. Probing binding requirements of NAD kinase with modified substrate (NAD) analogues (2007), Bioorg. Med. Chem. Lett., 17, 1512-1515.
[Kawai 2005] Kawai, S.; Fukuda, C.; Mukai, T.; Murata, K. MJ0917 in archaeon Methanococcus jannaschii is a novel NADP phosphatase/NAD kinase (2005), J. Biol. Chem., 280, 39200-39207.
[Takahashi 2006] Takahashi, H.; Watanabe, A.; Tanaka, A.; Hashida, S.N.; Kawai-Yamada, M.; Sonoike, K.; Uchimiya, H. Chloroplast NAD kinase is essential for energy transduction through the xanthophyll cycle in photosynthesis (2006), Plant Cell Physiol., 47, 1678-1682.
[Kawai 2008a] Kawai, S.; Murata, K. Structure and function of NAD kinase and NADP phosphatase: key enzymes that regulate the intracellular balance of NAD(H) and NADP(H) (2008), Biosci. Biotechnol. Biochem., 72, 919-930.
[Pollak 2007] Pollak, N.; Niere, M.; Ziegler, M. NAD kinase levels control the NADPH concentration in human cells (2007), J. Biol. Chem., 282, 33562-33571.
[Poncet-Montange 2007] Poncet-Montange, G.; Assairi, L.; Arold, S.; Pochet, S.; Labesse, G. NAD kinases use substrate-assisted catalysis for specific recognition of NAD (2007), J. Biol. Chem., 282, 33925-33934.
[Takahashi 2009] Takahashi, H.; Takahara, K.; Hashida, S.N.; Hirabayashi, T.; Fujimori, T.; Kawai-Yamada, M.; Yamaya, T.; Yanagisawa, S.; Uchimiya, H. Pleiotropic modulation of carbon and nitrogen metabolism in Arabidopsis plants overexpressing the NAD kinase2 gene (2009), Plant Physiol., 151, 100-113.
[Waller 2010] Waller, J.C.; Dhanoa, P.K.; Schumann, U.; Mullen, R.T.; Snedden, W.A. Subcellular and tissue localization of NAD kinases from Arabidopsis: compartmentalization of de novo NADP biosynthesis (2010), Planta, 231, 305-317.
[Gray 2012] Gray, J.P.; Alavian, K.N.; Jonas, E.A.; Heart, E.A. NAD kinase regulates the size of the NADPH pool and insulin secretion in pancreatic beta-cells (2012), Am. J. Physiol. Endocrinol. Metab., 303, E191-E199.
[Lindner 2010] Lindner, S.N.; Niederholtmeyer, H.; Schmitz, K.; Schoberth, S.M.; Wendisch, V.F. Polyphosphate/ATP-dependent NAD kinase of Corynebacterium glutamicum: biochemical properties and impact of ppnK overexpression on lysine production (2010), Appl. Microbiol. Biotechnol., 87, 583-593.
[Jeelani 2013] Jeelani, G.; Husain, A.; Sato, D.; Soga, T.; Suematsu, M.; Nozaki, T. Biochemical and functional characterization of novel NADH kinase in the enteric protozoan parasite Entamoeba histolytica (2013), Biochimie, 95, 309-319.
[Shi 2012a] Shi, F.; Huan, X.; Wang, X.; Ning, J. Overexpression of NAD kinases improves the L-isoleucine biosynthesis in Corynebacterium glutamicum ssp. lactofermentum (2012), Enzyme Microb. Technol., 51, 73-80.
[Gao 2012] Gao, H.; Xu, X. The cyanobacterial NAD kinase gene sll1415 is required for photoheterotrophic growth and cellular redox homeostasis in Synechocystis sp. strain PCC 6803 (2012), J. Bacteriol., 194, 218-224.
[Ohashi 2012] Ohashi, K.; Kawai, S.; Murata, K. Identification and characterization of a human mitochondrial NAD kinase (2012), Nat. Commun., 3, 1248.
[Kawai 2008b] Kawai, S.; Murata, K. Structure and function of NAD kinase and NADP phosphatase key enzymes that regulate the intracellular balance of NAD(H) and NADP(H) (2008), Biosci. Biotechnol. Biochem., 72, 919-930 .
[Prasad 2017] Prasad, U.V.; Vasu, D.; Gowtham, R.R.; Pradeep, C.K.; Swarupa, V.; Yeswanth, S.; Choudhary, A.; Sarma, P.V.G.K. Cloning, expression and characterization of NAD kinase from Staphylococcus aureus involved in the formation of NADP(H) a key molecule in the maintaining of redox status and biofilm formation (2017), Adv. Biomed. Res., 6, 97 .
[Wang 2020] Wang, X.; Li, B.B.; Ma, T.T.; Sun, L.Y.; Tai, L.; Hu, C.H.; Liu, W.T.; Li, W.Q.; Chen, K.M. The NAD kinase OsNADK1 affects the intracellular redox balance and enhances the tolerance of rice to drought (2020), BMC Plant Biol., 20, 11 .
[Paoletti 2016] Paoletti, J.; Assairi, L.; Gelin, M.; Huteau, V.; Nahori, M.A.; Dussurget, O.; Labesse, G.; Pochet, S. 8-Thioalkyl-adenosine derivatives inhibit Listeria monocytogenes NAD kinase through a novel binding mode (2016), Eur. J. Med. Chem., 124, 1041-1056 .
[Rabani 2020] Rabani, R.; Cossette, C.; Graham, F.; Powell, W.S. Protein kinase C activates NAD kinase in human neutrophils (2020), Free Radic. Biol. Med., 161, 50-59 .
[Ishikawa 2019a] Ishikawa, Y.; Kawai-Yamada, M. Physiological significance of NAD kinases in cyanobacteria (2019), Front. Plant Sci., 10, 847 .
[Li 2018] Li, B.; Wang, X.; Tai, L.; Ma, T.; Shalmani, A.; Liu, W.; Li, W.; Chen, K. NAD kinases Metabolic targets controlling redox co-enzymes and reducing power partitioning in plant stress and development (2018), Front. Plant Sci., 9, 379 .
[Ishikawa 2019b] Ishikawa, Y.; Miyagi, A.; Ishikawa, T.; Nagano, M.; Yamaguchi, M.; Hihara, Y.; Kaneko, Y.; Kawai-Yamada, M. One of the NAD kinases, sll1415, is required for the glucose metabolism of Synechocystis sp. PCC 6803 (2019), Plant J., 98, 654-666 .
[Hoxhaj 2019] Hoxhaj, G.; Ben-Sahra, I.; Lockwood, S.E.; Timson, R.C.; Byles, V.; Henning, G.T.; Gao, P.; Selfors, L.M.; Asara, J.M.; Manning, B.D. Direct stimulation of NADP+ synthesis through Akt-mediated phosphorylation of NAD kinase (2019), Science, 363, 1088-1092 .